Text mining of the figure suggests these Homo sapiens genes: CCR2, CXCR6, MYD88

Caption: Stimulation with trained immunity (TI) inducers such as β-G or BCG not only activated innate immunity but also enhanced adaptive immune responses. During secondary challenges, TI potentiated the capacity of immune cells to recognize and eliminate malignant cells. In lung cancer models, β-G-stimulated neutrophils suppressed tumor growth through reactive oxygen species (ROS)-dependent mechanisms, while influenza virus-primed TI macrophages infiltrated tumor sites, exhibiting potent phagocytic and cytotoxic activity. Pulmonary macrophages in TI states following sepsis released CCR2 and CXCR6 chemokines, promoting T-cell tissue residency and subsequent tumor inhibition. For pancreatic cancer, nanobiologic targeting of splenic myeloid cells induced peripheral TI, establishing robust anti-tumor immunity. Intravenous BCG administration fostered a bladder tumor-suppressive microenvironment characterized by elevated cytotoxic T lymphocyte (CTL)/TNFα ratios and reduced myeloid-derived suppressor cell (MDSC) populations. TI-conditioned dendritic cells demonstrated enhanced antigen capture and presentation capabilities, significantly amplifying CTL proliferation. BCG-induced TI played a pivotal role in bladder cancer immunotherapy, where MyD88 signaling emerged as critical for mediating anti-melanoma effects. Through the MyD88 pathway, BCG not only generated tumor-specific immunity but also promoted dendritic cell-mediated TI, ultimately enhancing CD8+ T cell anti-tumor responses. The combined treatment of β-G and anti-PD-L1 can significantly inhibit the growth of CRC. β-1, 3-glucan can eliminate the immunosuppression of the tumor microenvironment, thereby slowing down the progression of liver cancer. When β-G is used in combination with drugs as a carrier, it can reduce gastric mucosal damage and more effectively alleviate precancerous lesions
Paper: The significance of trained immunity in cancer. Junxing Qu, et al. Front Immunol. 2025 Dec 01;16(NA). PMC12702868, F1
Pathway figure: Stimulation with trained immunity (TI) inducers such as Beta-G or BCG not only activated innate immunity but also enhanced adaptive immune responses
